EC 3.5.2.10: creatininase (BRENDA)
Reaction: creatinine + H2O = Creatine
Class: Hydrolases > Acting on carbon-nitrogen bonds, other than peptide bonds > In cyclic amides
Synonyms: creatinine hydrolase, CrnA, creatinine amidohydrolase
BRENDA pathways: creatinine degradation
KEGG pathways: Arginine and proline metabolism
MetaCyc pathways: creatinine degradation I

Protein:
- Alcaligenes sp., Paenarthrobacter ureafaciens, Pseudomonas aeruginosa, Pseudomonas sp., Pseudomonas putida, Homo sapiens [Tang 2000, Tsuru 1976, Yamamoto 1995, Tabata 1992, Kaplan 1974, Beuth 2002, Ito 2002, Yadav 2012, Serafi­n 2013]
- NTU-8 and its creatininase producing mutant RS65; Pseudomonas putida [Tang 2000]
- Sigma, Cat. No.C-7399, lot 20 Ho349; Flavobacterium sp. [Sakslund 1992]
- var. naraensis, strain C-83; Pseudomonas putida [Rikitake 1979, Tsuru 1976]
- crnA (P83772); Pseudomonas putida [Beuth 2003, Yoshimoto 2004, Yamashita 2010]

Reaction and mechanism:
- creatinine + H2O = creatine (catalytic mechanism: a first water molecule is a hydroxide ion that is bound as a bridge between the two metal ions and attacks the carbonyl carbon of the substrate. A second water molecule is bound to the carboxyl group of Glu122 and functions as a proton donor in catalysis); Pseudomonas putida [Yamashita 2010]
- creatinine + H2O = creatine (mechanism); Pseudomonas putida [Beuth 2003, Yoshimoto 2004]

Natural substrates and products:
- creatinine + H2O -> ?; Pseudomonas putida, Pseudomonas aeruginosa, Paenarthrobacter ureafaciens, Pseudomonas sp. [Rikitake 1979, Tsuru 1976, Yamamoto 1995, Tabata 1992]
- creatinine + H2O -> ? (creatine metabolism); Flavobacterium sp. [Sakslund 1992]
- creatinine + H2O -> creatine; Homo sapiens [Serafi­n 2013]

Substrates and products:
- creatinine + H2O -> creatine; Pseudomonas putida, Pseudomonas sp. [Rikitake 1979, Beuth 2002, Yamashita 2010, Yadav 2012]
- creatinine + H2O <=> creatine; Pseudomonas aeruginosa, Pseudomonas putida, Paenarthrobacter ureafaciens, Pseudomonas sp., Flavobacterium sp. [Tsuru 1976, Yamamoto 1995, Tabata 1992, Sakslund 1992, Ito 2002]

Metals and ions:
- Co2+ (activates); Pseudomonas putida [Rikitake 1979]
- Fe2+ (activates); Pseudomonas putida [Rikitake 1979]
- Mg2+ (activates); Pseudomonas putida [Rikitake 1979]
- Mn2+; Pseudomonas sp. [Yamamoto 1995]
- Mn2+ (activates); Pseudomonas putida [Rikitake 1979]
- Mn2+ (may substitute for Zn2+); Pseudomonas putida [Yoshimoto 2004]
- Ni2+ (activates); Pseudomonas putida [Rikitake 1979]
- Zinc (removal of the zinc ions by dialyzing against buffers containing o-phenanthroline results in a partial decrease of 10-30% in activity and zinc content. Wild-type enzyme, purified in the presence of EDTA, shows only half the activity of the wild-type enzyme, the activity is recovered by the addition of ZnCl2 or MnCl2); Pseudomonas putida [Yamashita 2010]
- Zn2+; Pseudomonas sp., Pseudomonas putida [Yamamoto 1995, Yoshimoto 2004]
- Zn2+ (contains one zinc ion per subunit); Pseudomonas putida [Ito 2002]
- Zn2+ (one gatom Zn2+ per mol of subunit monomer); Pseudomonas putida [Rikitake 1979]
- Zn2+ (one zinc centre per monomer); Pseudomonas putida [Beuth 2003]

Activators (+):
- glycine; Flavobacterium sp. [Sakslund 1992]

Inhibitors (-):
- azide (complete inhibition at the ionic strength of 2 mM); Paenarthrobacter ureafaciens [Kaplan 1974]
- Co2+; Pseudomonas putida [Rikitake 1979]
- Cu2+; Pseudomonas putida [Rikitake 1979]
- Cu2+ (complete inhibition at the ionic strength of 1 mM CuSO4); Paenarthrobacter ureafaciens [Kaplan 1974]
- cyanide (complete inhibition by 1 mM, much less inhibition by both azide and cyanide); Paenarthrobacter ureafaciens [Kaplan 1974]
- EDTA; Pseudomonas putida [Rikitake 1979]
- EDTA (wild-type enzyme, purified in the presence of EDTA, shows only half the activity of the wild-type enzyme, the activity is recovered by the addition of ZnCl2 or MnCl2); Pseudomonas putida [Yamashita 2010]
- ethoxyformic anhydride; Pseudomonas putida [Rikitake 1979]
- Fe2+; Pseudomonas putida [Rikitake 1979]
- formaldehyde; Flavobacterium sp. [Sakslund 1992]
- heavy metal ions; Pseudomonas putida [Rikitake 1979]
- Hg2+ (complete inhibition at the ionic strength of 0.1 mM HgCl, 20-30% activity restored at 20 mM 2-mercaptoethanol); Paenarthrobacter ureafaciens [Kaplan 1974]
- methanol; Flavobacterium sp. [Sakslund 1992]
- Mg2+; Pseudomonas putida [Rikitake 1979]
- N-bromosuccinimide; Pseudomonas putida [Rikitake 1979]
- o-phenanthroline; Pseudomonas putida [Rikitake 1979]
- PCMB; Pseudomonas putida [Rikitake 1979]
- Photooxidation; Pseudomonas putida [Rikitake 1979]

KM:
- steady-state Michaelis-Menten kinetics; Homo sapiens [Serafi­n 2013]
- 0.17 mM for creatinine (pH 7.5, 30°C); Pseudomonas sp. [Yadav 2012]
- 125 mM for creatinine; Paenarthrobacter ureafaciens [Kaplan 1974]
- 150 mM for creatinine (wild-type, presence of EDTA, semi-apo-enzyme, pH not specified in the publication, temperature not specified in the publication); Pseudomonas putida [Yamashita 2010]
- 160 mM for creatinine (mutant Y121A, presence of Mn2+, pH not specified in the publication, temperature not specified in the publication); Pseudomonas putida [Yamashita 2010]
- 220 mM for creatinine (mutant E122Q, presence of Zn2+, pH not specified in the publication, temperature not specified in the publication); Pseudomonas putida [Yamashita 2010]
- 26 mM for creatinine; Pseudomonas putida [Rikitake 1979]
- 350 mM for creatinine (mutant W154F, presence of Mn2+, pH not specified in the publication, temperature not specified in the publication); Pseudomonas putida [Yamashita 2010]
- 4.1 mM for creatinine (pH 7.4, 20°C); Homo sapiens [Serafi­n 2013]
- 44 mM for creatinine (wild-type, presence of Zn2+, pH not specified in the publication, temperature not specified in the publication); Pseudomonas putida [Yamashita 2010]
- 56 mM for creatinine (mutant E122Q, presence of Mn2+, pH not specified in the publication, temperature not specified in the publication); Pseudomonas putida [Yamashita 2010]
- 77 mM for creatinine (wild-type, presence of Mn2+, pH not specified in the publication, temperature not specified in the publication); Pseudomonas putida [Yamashita 2010]
- 90 mM for creatinine (mutant W174F, presence of Mn2+, pH not specified in the publication, temperature not specified in the publication); Pseudomonas putida [Yamashita 2010]

kcat:
- 1.5 s-1 for creatinine (mutant E122Q, presence of Zn2+, pH not specified in the publication, temperature not specified in the publication); Pseudomonas putida [Yamashita 2010]
- 11 s-1 for creatinine (mutant E122Q, presence of Mn2+, pH not specified in the publication, temperature not specified in the publication); Pseudomonas putida [Yamashita 2010]
- 1340 s-1 for creatinine (wild-type, presence of Mn2+, pH not specified in the publication, temperature not specified in the publication); Pseudomonas putida [Yamashita 2010]
- 18 s-1 for creatinine (mutant W154F, presence of Mn2+, pH not specified in the publication, temperature not specified in the publication); Pseudomonas putida [Yamashita 2010]
- 222 s-1 for creatinine (wild-type, presence of EDTA, semi-apo-enzyme, pH not specified in the publication, temperature not specified in the publication); Pseudomonas putida [Yamashita 2010]
- 252 s-1 for creatinine (wild-type, presence of Zn2+, pH not specified in the publication, temperature not specified in the publication); Pseudomonas putida [Yamashita 2010]
- 688 s-1 for creatinine (mutant W174F, presence of Mn2+, pH not specified in the publication, temperature not specified in the publication); Pseudomonas putida [Yamashita 2010]
- 86 s-1 for creatinine (mutant Y121A, presence of Mn2+, pH not specified in the publication, temperature not specified in the publication); Pseudomonas putida [Yamashita 2010]

kcat/KM:
- 0.008 mM-1 s-1 for creatinine (mutant E122Q, presence of Zn2+, pH not specified in the publication, temperature not specified in the publication); Pseudomonas putida [Yamashita 2010]
- 0.051 mM-1 s-1 for creatinine (mutant W154F, presence of Mn2+, pH not specified in the publication, temperature not specified in the publication); Pseudomonas putida [Yamashita 2010]
- 0.2 mM-1 s-1 for creatinine (mutant E122Q, presence of Mn2+, pH not specified in the publication, temperature not specified in the publication); Pseudomonas putida [Yamashita 2010]
- 0.54 mM-1 s-1 for creatinine (mutant Y121A, presence of Mn2+, pH not specified in the publication, temperature not specified in the publication); Pseudomonas putida [Yamashita 2010]
- 1.48 mM-1 s-1 for creatinine (wild-type, presence of EDTA, semi-apo-enzyme, pH not specified in the publication, temperature not specified in the publication); Pseudomonas putida [Yamashita 2010]
- 17.4 mM-1 s-1 for creatinine (wild-type, presence of Mn2+, pH not specified in the publication, temperature not specified in the publication); Pseudomonas putida [Yamashita 2010]
- 5.73 mM-1 s-1 for creatinine (wild-type, presence of Zn2+, pH not specified in the publication, temperature not specified in the publication); Pseudomonas putida [Yamashita 2010]
- 7.64 mM-1 s-1 for creatinine (mutant W174F, presence of Mn2+, pH not specified in the publication, temperature not specified in the publication); Pseudomonas putida [Yamashita 2010]

Specific activity:
- by Escherichia coli transformants pCRN741 without and with IPTG 0.678 U per ml; Pseudomonas putida [Tang 2000]
- 0.13 µmol/min/mg (mutant E122Q, presence of Zn2+, pH not specified in the publication, temperature not specified in the publication); Pseudomonas putida [Yamashita 2010]
- 100 µmol/min/mg; Pseudomonas sp. [Tabata 1992]
- 13.9 µmol/min/mg (mutant E122Q, presence of Mn2+, pH not specified in the publication, temperature not specified in the publication); Pseudomonas putida [Yamashita 2010]
- 140 µmol/min/mg (mutant Y121A, presence of Mn2+, pH not specified in the publication, temperature not specified in the publication); Pseudomonas putida [Yamashita 2010]
- 1560 µmol/min/mg (wild-type, presence of Mn2+, pH not specified in the publication, temperature not specified in the publication); Pseudomonas putida [Yamashita 2010]
- 178 µmol/min/mg (wild-type, presence of EDTA, semi-apo-enzyme, pH not specified in the publication, temperature not specified in the publication); Pseudomonas putida [Yamashita 2010]
- 370 µmol/min/mg (wild-type, presence of Zn2+, pH not specified in the publication, temperature not specified in the publication); Pseudomonas putida [Yamashita 2010]
- 4.9 µmol/min/mg (mutant W154F, presence of Mn2+, pH not specified in the publication, temperature not specified in the publication); Pseudomonas putida [Yamashita 2010]
- 488 µmol/min/mg; Pseudomonas putida [Rikitake 1979]
- 740 µmol/min/mg (mutant W174F, presence of Mn2+, pH not specified in the publication, temperature not specified in the publication); Pseudomonas putida [Yamashita 2010]

Source tissue:
- commercial preparation; Pseudomonas sp., Homo sapiens [Yadav 2012, Serafi­n 2013]

Post-translational modification:
- glycoprotein (3.5% glucose); Pseudomonas putida [Rikitake 1979]

Variants:
- construction of an electrochemical biosensor for creatinine based on the immobilization of creatininase, creatinase and sarcosine oxidase onto a ferrocene/horseradish peroxidase/gold nanoparticles/multi-walled carbon nanotubes/Teflon composite electrode,method development and evaluation, overview; Homo sapiens [Serafi­n 2013]
- E122Q (almost complete loss of activity); Pseudomonas putida [Yamashita 2010]
- E183Q (complete loss of activity); Pseudomonas putida [Yamashita 2010]
- H178A (complete loss of activity); Pseudomonas putida [Yamashita 2010]
- W154A (complete loss of activity); Pseudomonas putida [Yamashita 2010]
- W154F (almost complete loss of activity); Pseudomonas putida [Yamashita 2010]
- W174A (almost complete loss of activity); Pseudomonas putida [Yamashita 2010]
- W174F (about 50% of wild-type activity); Pseudomonas putida [Yamashita 2010]
- Y121A (about 10% of wild-type catalytic efficiency); Pseudomonas putida [Yamashita 2010]

Subunits:
- dimer (dimer with a molecular weight of 175000); Alcaligenes sp. [Tang 2000]
- hexamer (dimer of trimers, crystallization data); Pseudomonas putida [Yoshimoto 2004]
- hexamer (trimer of dimers, Mn2+-activated creatininase-creatine complex, disc-shaped); Pseudomonas putida [Yoshimoto 2004]
- hexamer (trimer of dimers, crystallization data); Pseudomonas putida [Beuth 2003]
- homohexamer (6 * 28399, calculated from amino acid sequence); Pseudomonas putida [Beuth 2002]
- homohexamer (6 * 28400, MALDI-TOF mass spectrometry); Pseudomonas putida [Beuth 2002]
- octamer (8 * 23000, SDS-PAGE); Pseudomonas putida [Rikitake 1979]
- octamer (8* 28000); Pseudomonas putida [Tang 2000]

Molecular weight:
- 160000 Da; Alcaligenes sp. [Tang 2000]
- 170400 Da (SDS-PAGE); Pseudomonas putida [Beuth 2002]
- 173000 Da (dynamic light scattering); Pseudomonas putida [Beuth 2002]
- 175000 Da (ultracentrifugal analysis); Pseudomonas putida [Rikitake 1979]
- 224000 Da (gel filtration); Pseudomonas putida [Tang 2000]
- 23000 Da (8 * 23000, SDS-PAGE); Pseudomonas putida [Rikitake 1979]
- 240000 Da (gel filtration); Paenarthrobacter ureafaciens [Kaplan 1974]
- 28399 Da (6 * 28399, calculated from amino acid sequence); Pseudomonas putida [Beuth 2002]
- 28400 Da (6 * 28400, MALDI-TOF mass spectrometry); Pseudomonas putida [Beuth 2002]
- 28440 Da (recombinant polypeptide deduced from the nucleotide sequence); Pseudomonas sp. [Yamamoto 1995]

pH optimum:
- 7.4 (assay at); Homo sapiens [Serafi­n 2013]
- 7.7 (immobilized coupled enzyme system); Flavobacterium sp. [Sakslund 1992]
- 8 (immobilized); Flavobacterium sp. [Sakslund 1992]
- 8.3; Paenarthrobacter ureafaciens [Kaplan 1974]
- 8.5 (immobilized coupled enzyme system); Pseudomonas sp. [Tabata 1992]

pH range:
- 7-8; Pseudomonas putida, Alcaligenes sp. [Tang 2000]
- 7-9; Pseudomonas putida [Rikitake 1979]
- 7.5-8.5 (immobilized); Flavobacterium sp. [Sakslund 1992]

Temperature optimum:
- 20 °C (assay at); Homo sapiens [Serafi­n 2013]
- 25 °C (immobilized coupled enzyme system); Flavobacterium sp. [Sakslund 1992]
- 45 °C; Pseudomonas putida, Alcaligenes sp. [Tang 2000]

pH stability:
- 5-10; Pseudomonas putida [Tsuru 1976]
- 6-12 (for 3 h at 30°C); Pseudomonas putida [Rikitake 1979]
- 6-9 (the enzyme tends to precipitate at pH values of under 6.0 and over 9.0 corresponding to the stability range of the enzyme); Pseudomonas putida [Beuth 2002]

Thermal stability:
- 55 °C (30 min at pH 7.1, apoenzyme); Pseudomonas putida [Rikitake 1979]
- 70 °C (30 min at pH 7.1, native enzyme); Pseudomonas putida [Rikitake 1979]
- 75 °C (30 min, activity still 40%); Pseudomonas putida, Alcaligenes sp. [Tang 2000]

Stability:
- enzyme immobilized have a long-term stability, unused 6 month; Flavobacterium sp. [Sakslund 1992]

Storage:
- -20°C, 6 months; Pseudomonas putida [Rikitake 1979]
- 4°C, 0.1 M phosphate buffer, pH 7.7, enzymes controlled-pore glass immobilized; Flavobacterium sp. [Sakslund 1992]
- 4°C, 5 days; Pseudomonas putida [Tsuru 1976]
- lyophilized; Pseudomonas putida [Tsuru 1976]

Oxidation stability:
- unstable to photooxidation; Pseudomonas putida [Rikitake 1979]

Crystal structure:
- crystal structure of the enzyme complexed with a 1-methylguanidine. All subunits in the complex exist as the closed form. X-ray crystallographic study and the atomic absorption spectrometry analysis of the E122Q mutant-substrate complex reveal that the drastic decrease of the activity of the E122Q is caused by the loss of one Zn ion at the Metal1 site and a critical function of Glu122; Pseudomonas putida [Yamashita 2010]
- crystal structures of the native and the Mn2+-activated enzyme determined by a difference Fourier method, crystal structure of Mn2+-activated enzyme determined by the single isomorphous replacement method; Pseudomonas putida [Yoshimoto 2004]
- hanging drop vapour diffusion method with 1.5 M lithium sulfate in 0.1 M Na-HEPES pH 7.5; Pseudomonas putida [Ito 2002]
- sitting drop vapour diffusion method with 22% ethanol, 20% PEG 8000, and 0.1 M MOPS pH 7.5; Pseudomonas putida [Beuth 2002]

Cloning:
- cloned, sequenced and expressed in Escherichia coli DH5?, vector pCRN741, creatininase gene consists of 771 bp, encodes 257 amino acids, similarity of RS65 to PS-7 72.8% and Arthrobacter sp. TE1826 43.2%; Pseudomonas putida [Tang 2000]
- expressed in Escherichia coli; Pseudomonas putida [Beuth 2002, Ito 2002]
- expression in Escherichia coli; Pseudomonas putida [Yoshimoto 2004]
- in Escherichia coli C600 harboring pCNH5-13, Insert contains 780 bp, 259 amino acids; Pseudomonas sp. [Yamamoto 1995]

Purification:
- ammonium sulfate fractionation, DEAE Sepharose CL-6B and Sepharose CL-6B column chromatographies, 50% total activity; Pseudomonas putida [Tang 2000]
- heating, precipitation of nucleic acids with streptomycin, ammonium sulfate precipitation, Sephadex gel filtration, and DEAE-cellulose column chromatography; Paenarthrobacter ureafaciens [Kaplan 1974]
- native and Mn2+-activated enzymes purified, Toyopearl HW65C column and DEAE-Toyopearl column; Pseudomonas putida [Yoshimoto 2004]
- purified by column chromarographies on sarcosine-HM-Sepharose and DEAE-cellulose, and gel filtration on Sephadex G-200; Pseudomonas putida [Rikitake 1979]

Renaturation:
- wild-type enzyme, purified in the presence of EDTA, shows only half the activity of the wild-type enzyme, the activity is recovered by the addition of ZnCl2 or MnCl2; Pseudomonas putida [Yamashita 2010]

Application:
- analysis (analysis of serum creatinine concentration); Pseudomonas putida [Tang 2000]
- analysis (construction of a biosensor by co-immobilization of creatininase, creatinase, and sarcosine oxidase onto iron oxide nanoparticles/chitosangraft-polyaniline, Fe3O4-NPs/CHIT-g-PANI, composite film electrodeposited on surface of Pt electrode through glutaraldehyde coupling. The creatinine biosensor uses enzymes/Fe3O4-NPs/CHIT-g-PANI/Pt electrode as working electrode, Ag/AgCl as reference electrode and Pt wire as auxiliary electrode. The biosensor exhibits an optimum response within 2 s at pH 7.5 and 30°C, when polarized at 0.4 V versus Ag/AgCl. The electrocatalytic response shows a linear dependence on creatinine concentration ranging from 1 to 800 microM. The sensitivity of the biosensor is 3.9 microA per microM and cm2, with a detection limit of 1 microM. The biosensor shows only 10% loss in its initial response after 120 uses over 200 days, when stored at 4°C. The biosensor measures creatinine in the serum of apparently healthy persons); Pseudomonas sp. [Yadav 2012]
- diagnostics (the immobilized enzyme can be used in a biosensor for determining creatinine in human serum); Homo sapiens [Serafi­n 2013]
- medicine (diagnosis of renal, muscular and thyroid functions); Alcaligenes sp. [Tang 2000]
- medicine (to assess renal function); Pseudomonas sp. [Yamamoto 1995]

Names used:
- creatinine amidohydrolase; Pseudomonas putida [Ito 2002]
- CrnA; Pseudomonas putida [Beuth 2002]

References:
[Tang 2000] Tang, T.Y.; Wen, C.J. Expression of the creatininase gene from Pseudomonas putida RS65 in Escherichia coli (2000), J. Ind. Microbiol., 24, 2-6.
[Rikitake 1979] Rikitake, K.; Oka, I.; Ando, M.; Yoshimoto, T.; Tsuru, D. Creatinine amidohydrolase (creatininase) from Pseudomonas putida. Purification and some properties (1979), J. Biochem., 86, 1109-1117.
[Tsuru 1976] Tsuru, D.; Oka, I.; Yoshimoto, T. Creatinine decomposing enzymes in Pseudomonas putida (1976), Agric. Biol. Chem., 40, 1011-1018.
[Yamamoto 1995] Yamamoto, K.; Oka, M. Cloning of the creatinine amidohydrolase gene from Pseudomonas sp. PS-7 (1995), Biosci. Biotechnol. Biochem., 59, 1331-1332.
[Tabata 1992] Tabata, M.; Totani, M. Coimmobilized enzyme columns in determining serum creatinine, creatinase and sarcosine oxidase by flow-injektion analysis and chemiluminescence detection (1992), Anal. Chim. Acta, 262, 315-321.
[Kaplan 1974] Kaplan, A.; Szabo, L.L. Creatinine hydrolase and creatine amidinohydrolase. II. Partial purification and properties (1974), Mol. Cell. Biochem., 3, 17-25.
[Sakslund 1992] Sakslund, H.; Hammerich, O. Effects of pH, temperature and reaction products on the performance of an immobilized creatininase-creatinase-sarcosine oxidase enzyme system for creatinine determination (1992), Anal. Chim. Acta, 268, 331-345.
[Beuth 2003] Beuth, B.; Niefind, K.; Schomburg, D. Crystal structure of creatininase from Pseudomonas putida: a novel fold and a case of convergent evolution (2003), J. Mol. Biol., 332, 287-301.
[Yoshimoto 2004] Yoshimoto, T.; Tanaka, N.; Kanada, N.; Inoue, T.; Nakajima, Y.; Haratake, M.; Nakamura, K.T.; Xu, Y.; Ito, K. Crystal structures of creatininase reveal the substrate binding site and provide an insight into the catalytic mechanism (2004), J. Mol. Biol., 337, 399-416.
[Beuth 2002] Beuth, B.; Niefind, K.; Schomburg, D. Crystallization and preliminary crystallographic analysis of creatininase from Pseudomonas putida (2002), Acta Crystallogr. Sect. D, 58, 1356-1358.
[Ito 2002] Ito, K.; Kanada, N.; Inoue, T.; Furukawa, K.; Yamashita, K.; Tanaka, N.; Nakamura, K.T.; Nishiya, Y.; Sogabe, A.; Yoshimoto, T. Preliminary crystallographic studies of the creatinine amidohydrolase from Pseudomonas putida (2002), Acta Crystallogr. Sect. D, 58, 2180-2181.
[Yamashita 2010] Yamashita, K.; Nakajima, Y.; Matsushita, H.; Nishiya, Y.; Yamazawa, R.; Wu, Y.F.; Matsubara, F.; Oyama, H.; Ito, K.; Yoshimoto, T. Substitution of Glu122 by glutamine revealed the function of the second water molecule as a proton donor in the binuclear metal enzyme creatininase (2010), J. Mol. Biol., 396, 1081-1096.
[Yadav 2012] Yadav, S.; Devi, R.; Bhar, P.; Singhla, S.; Pundir, C.S. Immobilization of creatininase, creatinase and sarcosine oxidase on iron oxide nanoparticles/chitosan-g-polyaniline modified Pt electrode for detection of creatinine (2012), Enzyme Microb. Technol., 50, 247-254.
[Serafi­n 2013] Serafi­n, V.; Hernandez, P.; Agui­, L.; Yanez-Sedeno, P.; Pingarron, J. Electrochemical biosensor for creatinine based on the immobilization of creatininase, creatinase and sarcosine oxidase onto a ferrocene/horseradish peroxidase/gold nanoparticles/multi-walled carbon nanotubes/Teflon composite electrode (2013), Electrochim. Acta, 97, 175-183.